TAL1 (T-cell acute lymphocytic leukemia 1)
Signalling relations curated in SPIKE. Organism: Homo sapiens.

Upstream: HDAC1-LSD1-COREST inhibits (-) TAL1 by dephosphorylation [Hu 2009, PMID 19497860]
Upstream: SPI1 regulates (effect not stated) TAL1 by transcription regulation [Le Clech 2006, PMID 16298389]
Downstream: TAL1 activates (+) NKX3-1 by transcription regulation [Kusy 2010, PMID 20855495]
Interacts with: CRK [PMID 17474147]